ERK1/2 pathway in airway epithelial cell responses to cigarette smoke
Emerging role of MAP kinase pathways as therapeutic targets in COPD. Becky A Mercer, et al. Int J Chron Obstruct Pulmon Dis. 2006 Jun;1(2):137-150. PMC2706609, F1

The ERK1/2 pathway in airway epithelial cell responses to cigarette smoke. Cigarette smoke exposure has been shown to activate the EGFR in lung epithelial cells. Following dimerization and autophosphorylation of EGFR, a cascade of adaptor molecules and GTPases leads to the recruitment of Raf1 to the plasma membrane and its activation. Raf1 is a MAP kinase kinase kinase, which phosphorylates the MAP kinase kinase MEK1/2. MEK1/2 activation leads to phosphorylation of ERK1/2 MAP kinase, which can translocate to the nucleus and phosphorylate transcription factors which bind to regulatory elements in the promoters of target genes, inducing their expression. Transcription factors that are phosphorylated by ERK1/2 include Sp1, Ets1, AP-1, and ELK-1. Cigarette smoke-mediated activation of this cascade in lung epithelial cells is associated with hyperplasia, MMP-1 expression, MUC5AC expression, and release of EGF ligand. The list of transcription factors and cell responses is not comprehensive.

Text mining of the figure suggests these Homo sapiens genes: GRB2, RAF1, MMP1, SP1, EGF, EGFR
